PRP4K (PRP4 pre-mRNA processing factor 4 homolog B (yeast))
Signalling relations curated in SPIKE. Organism: Homo sapiens.

Interacts with: POLR3F (IP) [PMID 16169070]; YWHAG (IP) [PMID 15324660, 17353931]; RNPS1 (IP) [PMID 17353931]; HSPB3 (IP) [PMID 16169070]; MED19 (Y2H) [PMID 17145710]